Kinetic measurements of one enzymatic reaction
Oryctolagus cuniculus: 6-phosphofructokinase (EC 2.7.1.11), PFKM (P00511). Source: The fructose 6-phosphate site of phosphofructokinase. Epimeric specificity (PMID 131802).
  forward direction; tissue muscle; pH 7.8, 28 °C; concentration(ATP) 0.001 M, Vmax 0.000345 mol s^-1 g^-1, Km(L-Sorbose 6-phosphate) 0.011 ± 0.002 M

Reaction: ATP + L-Sorbose 6-phosphate <-> ADP + L-Sorbose 1,6-bisphosphate (SABIO-RK)